CASP1
Organism: Homo sapiens

Complexes listed under this subunit:
1. CASP1 x4, IL18 x2 [PDB; PDB:8sv1]
2. CASP1 x4, GSDMD x2 [PDB; PDB:6kn0]
3. CASP1 x4, PYCARD x4 [PDB; PDB:7keu]
4. NLRP3 inflammasome: CASP1, NLRP3, PYCARD, CARD8 [CORUM; PMID 15030775]
5. NLRP2 inflammasome: CASP1, NLRP2, PYCARD, CARD8 [CORUM; PMID 15030775]
6. NLRP1 inflammasome: CASP1, CASP5, NLRP1, PYCARD [CORUM, SPIKE; PMID 12191486]
7. Caspase 1 complex: CASP1 x4 [ComplexPortal, PDB, SIGNOR; PMID 22764097, 14755292, 15296730, 7721861; PDB:2h48, PDB:1sc3, PDB:5mtk, PDB:1ibc, PDB:2fqq, PDB:1bmq, PDB:1rww, PDB:3ns7]
8. Pyrin inflammasome: MEFV, CASP1, PYCARD [ComplexPortal, SIGNOR; PMID 27911804, 29148036, 16037825, 14755292, 29718184, 29196474; PDB:2h48, PDB:1sc3, PDB:5mtk, PDB:1ibc, PDB:2fqq, PDB:1bmq, PDB:1rww, PDB:3ns7]
9. NLRP1 inflammasome: CASP1, NLRP1, PYCARD [ComplexPortal, SIGNOR; PMID 20007570, 14755292, 30872531, 20303873, 25879281, 17349957, 29196474; PDB:2h48, PDB:1sc3, PDB:5mtk, PDB:1ibc, PDB:2fqq, PDB:1bmq, PDB:1rww, PDB:3ns7]
10. AIM2 inflammasome: AIM2, CASP1, PYCARD [ComplexPortal, SIGNOR; PMID 29196474, 26121197, 14755292, 24630722, 28314590, 20303873, 29247998, 19158676; PDB:2h48, PDB:1sc3, PDB:6mb2, PDB:5mtk, PDB:1ibc, PDB:2fqq, PDB:1bmq, PDB:1rww]
11. NLRC4 inflammasome: CASP1, NAIP, NLRC4, PYCARD [ComplexPortal, SIGNOR; PMID 25879286, 26121197, 29247997, 14755292, 19237518, 20303873, 30279182, 29196474; PDB:2h48, PDB:1sc3, PDB:5mtk, PDB:1ibc, PDB:2fqq, PDB:1bmq, PDB:1rww, PDB:6n1i]
12. NLRP3 inflammasome: CASP1, NLRP3, PYCARD [ComplexPortal, KEGG-MEDICUS, SIGNOR; PMID 29255148, 28263976, 20007570, 10567338, 30288079, 26121197, 20303873, 14755292, 22258606, 22981536, 26611636, 29196474; PDB:2h48, PDB:1sc3, PDB:5mtk, PDB:1ibc, PDB:2fqq, PDB:1bmq, PDB:1rww, PDB:3ns7]